MNXR171535: reaction in the MetaNetX namespace

Reaction: N-dodecanoyl-sphing-4-enine-1,3-cyclic phosphate (MNXM747392) + choline (MNXM90) = N-(dodecanoyl)-sphing-4-enine-1-phosphocholine (MNXM82249)
Mass and charge balanced.
Compounds:
- N-dodecanoyl-sphing-4-enine-1,3-cyclic phosphate (MNXM747392; chebi:143884), C30H57NO5P, charge -1, SMILES CCCCCCCCCCCCC/C=C/[C@H]1OP(=O)([O-])OC[C@@H]1NC(=O)CCCCCCCCCCC
- choline (MNXM90; chebi:15354), C5H14NO, charge 1, SMILES C[N+](C)(C)CCO
- N-(dodecanoyl)-sphing-4-enine-1-phosphocholine (MNXM82249; chebi:137334), C35H71N2O6P, charge 0, SMILES CCCCCCCCCCCCC/C=C/[C@@H](O)[C@H](COP(=O)([O-])OCC[N+](C)(C)C)NC(=O)CCCCCCCCCCC

The same reaction in each source database:
- Rhea 60636: N-(dodecanoyl)-sphing-4-enine-1-phosphocholine = N-dodecanoyl-sphing-4-enine-1,3-cyclic phosphate + choline
